Pathway figure: Infliction of proteotoxic stresses by impairment of the unfolded protein response or proteasomal inhibition as a therapeutic strategy for mast cell leukemia
Paper: Infliction of proteotoxic stresses by impairment of the unfolded protein response or proteasomal inhibition as a therapeutic strategy for mast cell leukemia. Thomas Wilhelm, et al. Oncotarget. 2018 Jan 9;9(3):2984-3000. PMC5790440, Figure 7
Text mining of the figure suggests these Homo sapiens genes: MAPK10, MAPK9, JUN, MAPK8

Caption: Upon recognition of unfolded proteins in the ER lumen, IRE1α is activated via oligomerization. Its kinase domain (KD) contributes to the activation of its RNase domain (RD) resulting in splicing of XBP1u to yield XBP1s. Moreover, the IRE1α KD mediates activation of the JNK pathway with JNK, in turn, controlling the activity of the IRE1α RD. The targets of the pharmacological inhibitors used in this study are indicated.
